Organism: Azotobacter vinelandii (strain DJ / ATCC BAA-1303)

Member: Coenzyme PQQ synthesis protein B, gene pqqB (Avin_41670), UniProt C1DEW8
  Function: May be involved in the transport of PQQ or its precursor to the periplasm.
  Evidence for the pathway: by sequence model
Member: Pyrroloquinoline-quinone synthase, gene pqqC (Avin_41660), UniProt C1DEW7, EC 1.3.3.11
  6-(2-amino-2-carboxyethyl)-7,8-dioxo-1,2,3,4,7,8-hexahydroquinoline-2,4-dicarboxylate + 3 O2 = pyrroloquinoline quinone + 2 H2O2 + 2 H2O + H(+) [RHEA:10692]
  Evidence for the pathway: by sequence model
Member: PqqA binding protein, gene pqqD (Avin_41650), UniProt C1DEW6
  Function: Functions as a PqqA binding protein and presents PqqA to PqqE, in the pyrroloquinoline quinone (PQQ) biosynthetic pathway.
  Evidence for the pathway: by sequence model
Member: PqqA peptide cyclase, gene pqqE (Avin_41640), UniProt C1DEW5, EC 1.21.98.4
  [PQQ precursor protein] + S-adenosyl-L-methionine = E-Y cross-linked-[PQQ precursor protein] + 5'-deoxyadenosine + L-methionine + H(+) [RHEA:56836]
  Cofactors: [4Fe-4S] cluster
  Evidence for the pathway: by sequence model

Pathway: pyrroloquinoline quinone biosynthesis (cofactor biosynthesis) in Azotobacter vinelandii (strain DJ / ATCC BAA-1303).
